Relations of Homo sapiens GGT5 in KEGG, through Pathway Commons
These relations were computed from reaction records, so a cited paper may support only one of the underlying steps.

GGT5 catalyses a step that follows the step catalysed by GGH; GLO1; HAGH [PMID 1676842].
GGT5 catalyses a step that precedes the step catalysed by GLO1.